Protoporphyrin-IX biosynthesis in Synechocystis sp. (strain ATCC 27184 / PCC 6803 / Kazusa)

Class: Porphyrin-containing compound metabolism

Sub-pathway: 5-aminolevulinate from L-glutamyl-tRNA(Glu)
Step 1 of 2: Glutamyl-tRNA reductase, gene hemA (slr1808), UniProt P28463, EC 1.2.1.70
  (S)-4-amino-5-oxopentanoate + tRNA(Glu) + NADP(+) = L-glutamyl-tRNA(Glu) + NADPH + H(+) [RHEA:12344]
  Regulation: Feedback inhibition by heme.
  Function: Catalyzes the NADPH-dependent reduction of glutamyl-tRNA(Glu) to glutamate 1-semialdehyde (GSA).
  Evidence for the pathway: by sequence model
Step 2 of 2: Glutamate-1-semialdehyde 2,1-aminomutase, gene hemL (sll0017), UniProt Q55665, EC 5.4.3.8
  (S)-4-amino-5-oxopentanoate = 5-aminolevulinate [RHEA:14265]
  Cofactors: pyridoxal 5'-phosphate
  Location: Cytoplasm

Sub-pathway: coproporphyrinogen-III from 5-aminolevulinate
Step 1 of 4: Delta-aminolevulinic acid dehydratase, gene hemB (sll1994), UniProt P77969, EC 4.2.1.24
  2 5-aminolevulinate = porphobilinogen + 2 H2O + H(+) [RHEA:24064]
  Cofactors: Zn(2+)
Step 2 of 4: Porphobilinogen deaminase, gene hemC (slr1887), UniProt P73660, EC 2.5.1.61
  4 porphobilinogen + H2O = hydroxymethylbilane + 4 NH4(+) [RHEA:13185]
  Cofactors: dipyrromethane
Step 4 of 4: Uroporphyrinogen decarboxylase, gene hemE (slr0536), UniProt P54224, EC 4.1.1.37
  uroporphyrinogen III + 4 H(+) = coproporphyrinogen III + 4 CO2 [RHEA:19865]
  Location: Cytoplasm
  Evidence for the pathway: by sequence model

Sub-pathway: protoporphyrinogen-IX from coproporphyrinogen-III (AdoMet route)
Step 1 of 1: Oxygen-independent coproporphyrinogen III oxidase, gene hemN (sll1876), UniProt P74132, EC 1.3.98.3
  coproporphyrinogen III + 2 S-adenosyl-L-methionine = protoporphyrinogen IX + 2 5'-deoxyadenosine + 2 L-methionine + 2 CO2 [RHEA:15425] PMID:20194361
  Cofactors: [4Fe-4S] cluster
  Location: Cytoplasm

Sub-pathway: protoporphyrinogen-IX from coproporphyrinogen-III (O2 route)
Step 1 of 1: Oxygen-dependent coproporphyrinogen-III oxidase, gene hemF (sll1185), UniProt P72848, EC 1.3.3.3
  coproporphyrinogen III + O2 + 2 H(+) = protoporphyrinogen IX + 2 CO2 + 2 H2O [RHEA:18257] PMID:20194361
  Cofactors: a divalent metal cation
  Location: Cytoplasm
  Function: Involved in the heme and chlorophyll biosynthesis. Catalyzes the aerobic oxidative decarboxylation of propionate groups of rings A and B of coproporphyrinogen-III to yield the vinyl groups in protoporphyrinogen-IX.
  Evidence for the pathway: by sequence model

Sub-pathway: protoporphyrin-IX from protoporphyrinogen-IX
Step 1 of 1: Protoporphyrinogen IX oxidase, gene hemJ (slr1790), UniProt P72793, EC 1.3.99.-
  protoporphyrinogen IX + 3 A = protoporphyrin IX + 3 AH2 [RHEA:62000] PMID:29925590
  Cofactors: heme b
  Location: Cell membrane; Multi-pass membrane protein
  Evidence for the pathway: curator inference (PMID:29925590)
